21-epi-vomilenine (cpd45909) in ModelSEED biochemistry

formula C21H22N2O3, charge 0, mass 350.416; SMILES C/C=C1\[C@H]2C[C@H]3C4=Nc5ccccc5C45C[C@@H](C2[C@H]5OC(C)=O)N3[C@H]1O; InChIKey BERYBAUEDCRDKM-XRBNASABSA-N

MetaCyc CPD-21572

Formed in:
- O2 + Vinorine + Reduced flavin <=> H2O + H+ + Flavin + 21-epi-vomilenine (rxn60433)
Consumed in:
- 21-epi-vomilenine <=> Vomilenine (rxn59223)